TBC1D10A (TBC1 domain family, member 10A)
Signalling relations curated in SPIKE. Organism: Homo sapiens.

- Interacts with: NHERF2 [PMID 11285285]; EZR [PMID 11285285]; NHERF1 [PMID 11285285]